Signalling family: IGFBP signalling
Organism: Homo sapiens
Source: CellChatDB v2

Ligand -> receptor pairs (+ joins subunits):
1. IGFBP3 -> TMEM219 (secreted signaling; PMID 20353938)

Ligand-side genes: IGFBP3 (Insulin-like growth factor-binding protein 3)
Receptor genes: TMEM219 (Insulin-like growth factor-binding protein 3 receptor)